Reaction: Methionyl-Asparagine + H(+) + H2O = L-Methionyl-L-aspartate + NH4(+)
Mass and charge balanced.
Compounds:
- Methionyl-Asparagine (MNXM127853; chebi:188415), C9H17N3O4S, charge 0, SMILES CSCCC(N)C(=O)NC(CC(N)=O)C(=O)O
- H(+) (MNXM1; mnx:PROTON), H, charge 1, SMILES [H+]
- H2O (WATER; mnx:WATER), H2O, charge 0, SMILES [H]O[H]
- L-Methionyl-L-aspartate (MNXM727794; sabiorkM:27074), C9H16N2O5S, charge 0, SMILES CSCCC(N)C(O)=NC(CC(=O)O)C(=O)O
- NH4(+) (MNXM729302; chebi:28938), H4N, charge 1, SMILES [H][N+]([H])([H])[H]

The same reaction in each source database:
- SABIO-RK: H2O + L-Methionyl-L-asparagine = NH3 + L-Methionyl-L-aspartate

Names: asparaginase
EC numbers: 3.5.1.1 (asparaginase)
Source identifiers: SABIO-RK 11845
MetaNetX MNXR130846
